Organism: Homo sapiens
Source: HPA subcellular, main location

Members (5):
1. ACKR4, DAP, JTB, PRDX3, SLC25A25

Category: Mitochondria;Vesicles